Pathway: chorismate biosynthesis
Organism: Koribacter versatilis (strain Ellin345)

Class: Metabolic intermediate biosynthesis

Sub-pathway: chorismate from D-erythrose 4-phosphate and phosphoenolpyruvate
Step 2 of 7: 3-dehydroquinate synthase, gene aroB (Acid345_2249), UniProt Q1IPF0, EC 4.2.3.4
  7-phospho-2-dehydro-3-deoxy-D-arabino-heptonate = 3-dehydroquinate + phosphate [RHEA:21968]
  Cofactors: Co(2+), Zn(2+), NAD(+)
  Location: Cytoplasm
  Evidence for the pathway: by sequence model
Step 6 of 7: 3-phosphoshikimate 1-carboxyvinyltransferase, gene aroA (Acid345_3614), UniProt Q1IKI5, EC 2.5.1.19
  3-phosphoshikimate + phosphoenolpyruvate => 5-O-(1-carboxyvinyl)-3-phosphoshikimate + phosphate [RHEA:21256]
  Location: Cytoplasm
  Evidence for the pathway: by sequence model
Step 7 of 7: Chorismate synthase, gene aroC (Acid345_4288), UniProt Q1IIL2, EC 4.2.3.5
  5-O-(1-carboxyvinyl)-3-phosphoshikimate = chorismate + phosphate [RHEA:21020]
  Cofactors: FMNH2
  Function: Catalyzes the anti-1,4-elimination of the C-3 phosphate and the C-6 proR hydrogen from 5-enolpyruvylshikimate-3-phosphate (EPSP) to yield chorismate, which is the branch point compound that serves as the starting substrate for the three terminal pathways of aromatic amino acid biosynthesis. This reaction introduces a second double bond into the aromatic ring system.
  Evidence for the pathway: by sequence model
